PI3K in cancer: divergent roles of isoforms, modes of activation, and therapeutic targeting
PI3K in cancer: divergent roles of isoforms, modes of activation, and therapeutic targeting. Lauren M. Thorpe, et al. Nat Rev Cancer. ;15(1):7-24. PMC4384662, F4a

(A) Molecular contexts dictating applications for isoform-selective PI3K inhibitors. Light orange boxes: Upregulation or mutation of receptor tyrosine kinases (RTKs), oncogenic RAS mutations, or activating p110α mutations all increase PtdIns(3,4,5)P3 production through p110α, which can be amplified by mutation or loss of PTEN. In these contexts use of p110α-selective inhibitors is effective. Blue boxes: In the absence of other oncogenic alterations, PTEN loss or mutation increases PtdIns(3,4,5)P3 production through p110β, perhaps due to RAC1- or CDC42-mediated p110β activation, or the basal activity of this isoform. In this context use of p110β-selective inhibitors is effective. Dark orange boxes: Upregulation or mutation of B cell receptors (BCRs), cytokine receptors, or other immune cell surface markers increases PtdIns(3,4,5)P3 production through p110δ. In this context use of p110δ-selective inhibitors is effective.(B) Rational combination of PI3K inhibitors and other targeted therapeutics. Pan-PI3K and dual pan-PI3K and mTOR inhibitors are currently being tested in clinical trials (white box). These agents are being combined with mTOR-selective inhibitors (shown in dark orange), RAS-RAF-MEK-ERK pathway inhibitors (shown in light orange), RTK (shown in grey) or other membrane-associated protein inhibitors (shown in turquoise), hormone signaling inhibitors (shown in dark blue), and other agents inhibiting the cell cycle, apoptosis machinery, or other signaling pathways (shown in purple). Colored symbols indicate targeted therapeutics currently in clinical trials for combination with the designated PI3K inhibitor. For further detail, see .

Possible Homo sapiens genes, matched automatically to the figure's text: RAC1, RNASE1, CDC42, EGFR, BCR, RN7SL263P, CD19, CD28, ERBB2, MET, CD40, KRAS, HRAS, NRAS, PIK3CA, PTEN, PIK3CB
